OptFlux repository model iCyj826: Glycogen and sucrose metabolism
Organism: an organism that the file does not name
1 reaction and 1 gene.
The model file names no subsystems; reactions are grouped by the subsystem or pathway that their identifiers have in BiGG, VMH, KEGG or MetaCyc, so a group may be only a fragment of its pathway.

1. Cellulose synthase, EC 2.4.1.12
   UDP-glucose => H+ + UDP + Cellulose  (cytosol)
   Genes: Cyan7822_2652